CELSR1
Organism: Homo sapiens
Identifier: Q9NYQ6
Protein name: Cadherin EGF LAG seven-pass G-type receptor 1

Regulation collected from pathway and interaction resources:
- PSAP (Prosaposin) acts on CELSR1 [Cellinker, Fantom5, HPRD, Ramilowski2015, SPIKE, iTALK; PMID 16169070, 16713569]
- PLK1 (Serine/threonine-protein kinase PLK1) inhibits CELSR1 [SIGNOR; PMID 26004507]
- E2F4 (Transcription factor E2F4) regulates transcription of CELSR1 [HTRIdb; PMID 17531812]

Intercellular roles and location: adhesion, cell adhesion, cell surface, extracellular, intracellular, matrix adhesion, plasma membrane, plasma membrane transmembrane, receptor, transmembrane